Organism: Homo sapiens

Steps, following the curated links (steps without a link are placed after those that make their inputs):

1. M protein gets N-glycosylated
nucleotide-sugar [endoplasmic reticulum lumen] + nascent M [endoplasmic reticulum lumen] -> nucleoside 5'-diphosphate(3−) [endoplasmic reticulum lumen] + H+ [endoplasmic reticulum lumen] + N-glycan M {N-glycosylated residue at 5} [endoplasmic reticulum membrane]
This COVID-19 event has been created by a combination of computational inference (see https://reactome.org/documentation/inferred-events) from SARS-CoV-1 data and manual curation, as described in the summation for the overall SARS-CoV-2 infection pathway.
Protein M is exclusively N-glycosylated at one asparagine by an unknown glycosyltransferase. However, further processing of N-linked glycans is prevented in infected cells. Both the glycosylated and nonglycosylated M is incorporated into the virion. In summary, glycosylation of M is neither a prerequisite for intra-cellular transport nor for recruitment into the virion (Voss et al, 2006).
References, PMID: 16442106
Follows, from another pathway: mRNA5 is translated to protein M
Next: step 2

2. Glycosylated M localizes to the Golgi membrane
N-glycan M {N-glycosylated residue at 5} [endoplasmic reticulum membrane] -> N-glycan M {N-glycosylated residue at 5} [endoplasmic reticulum-Golgi intermediate compartment membrane]
SARS-CoV-2 small membrane protein (M) colocalizes with the Golgi apparatus in HEp-2 or Caco-2 cells (Zhang et al, 2020).
References, PMID: 33203855
Leads on, in another pathway, to: M protein oligomerization

3. Protein M localizes to the Golgi membrane
nascent M [endoplasmic reticulum lumen] -> M(1-221) [endoplasmic reticulum-Golgi intermediate compartment membrane]
SARS-CoV-2 protein M accumulates in the Golgi complex and recruits Spike protein to the sites of virus assembly and budding in the ERGIC (Zhang et al, 2020).
References, PMID: 19534833, 33203855
Follows, from another pathway: mRNA5 is translated to protein M
Leads on, in another pathway, to: M protein oligomerization

Members (0): 
Severe acute respiratory syndrome coronavirus 2 genes: M

Name of the pathway: Maturation of protein M
Reactome R-HSA-9694594; GO: viral protein processing (GO:0019082)

Part of: Translation of Structural Proteins

This COVID-19 pathway has been created by a combination of computational inference from SARS-CoV-1 data (https://reactome.org/documentation/inferred-events) and manual curation, as described in the summation for the overall SARS-CoV-2 infection pathway.
Protein M, part of which is N-glycosylated, accumulates in the Golgi complex and recruits Spike protein to the sites of virus assembly and budding in the ERGIC (Voss et al, 2006; Voss et al, 2009)
References, PMID: 19534833, 16442106